Reaction: glutaryl-CoA:enzyme-N6-(dihydrolipoyl)lysine S-glutaryltransferase
KEGG reaction R02571

## Equation
Glutaryl-CoA + Enzyme N6-(dihydrolipoyl)lysine <=> CoA + [Dihydrolipoyllysine-residue succinyltransferase] S-glutaryldihydrolipoyllysine

## Compounds
CoA (C00010, C21H36N7O16P3S)
Glutaryl-CoA (C00527, C26H42N7O19P3S)
[Dihydrolipoyllysine-residue succinyltransferase] S-glutaryldihydrolipoyllysine (C06157, C13H22NO4S2R)
Enzyme N6-(dihydrolipoyl)lysine (C15973, C8H16NOS2R)

## Substrate-product pairs
CoA / Glutaryl-CoA (RC00004)
[Dihydrolipoyllysine-residue succinyltransferase] S-glutaryldihydrolipoyllysine / Enzyme N6-(dihydrolipoyl)lysine (RC00004)
Glutaryl-CoA / [Dihydrolipoyllysine-residue succinyltransferase] S-glutaryldihydrolipoyllysine (RC02727)

## Pathways
Lysine degradation (map00310)
Lipoic acid metabolism (map00785)

## Modules
Lysine degradation, lysine => saccharopine => acetoacetyl-CoA (M00032)

## Enzymes
dihydrolipoyllysine-residue succinyltransferase (EC 2.3.1.61)

## Orthologs
2-oxoglutarate dehydrogenase E2 component (dihydrolipoamide succinyltransferase) (DLST, sucB, K00658): human DLST; budding yeast KGD2; Arabidopsis AT4G26910, AT5G55070; E. coli sucB

## Comment
2-oxoadipate dehydrogenase complex:dihydrolipoyllysine-residue succinyltransferase
a part of multi-step reaction (see R01933, R01940+R02571+R07618)
following after R01940
